Organism: Homo sapiens

Regulation collected from pathway and interaction resources:
- AKT1 (RAC-alpha serine/threonine-protein kinase) acts on [this gene product] [PhosphoSite, SIGNOR, iPTMnet; PMID 22044535, 23928309]
- LTA4H complex acts on [this gene product] [CellChatDB, CellPhoneDB; PMID 33753496]
- PTGR1 complex acts on [this gene product] [CellChatDB, CellPhoneDB; PMID 33037400]
- 51529932 activates [this gene product] [SIGNOR; PMID 31160049]
- 5280492 acts on [this gene product] [Guide2Pharma; PMID 18378794]
- 5280724 acts on [this gene product] [Guide2Pharma; PMID 11278893]
- 5283130 acts on [this gene product] [Guide2Pharma; PMID 11278893]
- 5283141 acts on [this gene product] [Guide2Pharma; PMID 18378794]
- 5283155 acts on [this gene product] [Guide2Pharma; PMID 11278893]
- Phosphorylation at Thr324 by AKT1 [PhosphoSite, SIGNOR; PMID 22044535]

Intercellular roles and location: cell surface, extracellular, intracellular, plasma membrane, plasma membrane transmembrane, receptor, transmembrane

Target: LTB4R2
Identifier: Q9NPC1
Protein name: Leukotriene B4 receptor 2